BEX3 (nerve growth factor receptor (TNFRSF16) associated protein 1)
Signalling relations curated in SPIKE. Organism: Homo sapiens.

- Interacts with: TSC1 (Y2H) [PMID 17355907]; TRAF2 (IP) [PMID 16713569]; NTRK3 (IP) [PMID 16189514]; YWHAE (IP) [PMID 16189514]; CCDC85B (Y2H) [PMID 16189514]